MNXR206771: reaction in the MetaNetX namespace

Reaction: PMF (MNXM01) [side 1] + Repaglinide Acyl-Beta-D-Glucuronide (MNXM1560738) [side 1] = PMF (MNXM01) [side 2] + Repaglinide Acyl-Beta-D-Glucuronide (MNXM1560738) [side 2]
Mass and charge balanced. Transport between compartments.
Compounds:
- PMF (MNXM01; mnx:PMF), H, charge 1, SMILES [H+]
- Repaglinide Acyl-Beta-D-Glucuronide (MNXM1560738; vmhM:rep_glc), C33H43N2O10, charge -1, SMILES CCOC1=C(C(=O)O[C@@H]2OC(C(=O)O)[C@@H](O)C(O)C2O)C=CC(CC([O-])=N[C@@H](CC(C)C)C2=CC=CC=C2N2CCCCC2)=C1

The same reaction in each source database:
- VMH REP_GLCt2: h [extracellular] + Repaglinide Acyl-Beta-D-Glucuronide [extracellular] => h [cytosol] + Repaglinide Acyl-Beta-D-Glucuronide [cytosol]
- VMH REP_GLCt2pp: h [periplasm] + Repaglinide Acyl-Beta-D-Glucuronide [periplasm] => h [cytosol] + Repaglinide Acyl-Beta-D-Glucuronide [cytosol]
